17 alpha,20 beta-dihydroxypregn-4-en-3-one
Homo sapiens, Comparative Toxicogenomics Database, MeSH C021012

Interactions in context:
- 17 alpha,20 beta-dihydroxypregn-4-en-3-one inhibits the reaction [Metribolone results in increased activity of AR protein] (PMID 18324785)
